Curated chemical-gene interactions, Comparative Toxicogenomics Database
Organism: Rattus norvegicus

The compound results in decreased expression of protein:
- Atp1a1, Atp1a2, Atp1a3, Atp2a2, Atp2b2, Atp2b3, Atp2b4, Cldn10, Gria4, Slc8a2 (PMID 33404927)
- Grin2a, Grin2b (PMID 20084674)

The compound results in increased expression of mRNA:
- Cd74, Cd8a, Chrne, Crhr2, Glycam1, Gpr83, Grm6, Icam1, Lhb, Mag (PMID 33404927)
- Il1b, Il6 (PMID 36346500)

The compound results in decreased expression of mRNA:
- Adra1a, Calr, Cldn10, Gria4, Npy1r, RT1-A1, RT1-A2, RT1-CE10 (PMID 33404927)

The compound results in increased activity of protein:
- Ada, Ampd2, Ampd3 (PMID 19900420)
- Asl, Ass1 (PMID 16009439)
- Cat (PMID 15945352)
- Maoa (PMID 12885441)

The compound results in increased expression of protein:
- Calr, Cd74, Ppp1cc (PMID 33404927)
- Hmox1 (PMID 12420312)
- Parp1 (PMID 15147502)

The compound results in decreased activity of protein:
- Cat, Sod2 (PMID 12885441)

The compound results in decreased expression of:
- Itpr1 (PMID 33404927)

The compound affects the activity of protein:
- Xdh (PMID 12885441)

Interactions in context:
- Dizocilpine Maleate inhibits the reaction [the compound results in decreased activity of CAT protein] (PMID 12885441)
- Allopurinol inhibits the reaction [the compound results in decreased expression of GRIN2A protein] (PMID 20084674)
- Eucalyptol inhibits the reaction [the compound results in increased expression of IL1B mRNA] (PMID 36346500)
- [Ibuprofen co-treated with Eucalyptol] inhibits the reaction [the compound results in increased expression of IL1B mRNA] (PMID 36346500)
- Ibuprofen inhibits the reaction [the compound results in increased expression of IL1B mRNA] (PMID 36346500)
- Eucalyptol inhibits the reaction [the compound results in increased expression of IL6 mRNA] (PMID 36346500)
- [Ibuprofen co-treated with Eucalyptol] inhibits the reaction [the compound results in increased expression of IL6 mRNA] (PMID 36346500)
- Ibuprofen inhibits the reaction [the compound results in increased expression of IL6 mRNA] (PMID 36346500)
- Dizocilpine Maleate inhibits the reaction [the compound results in increased activity of MAOA protein] (PMID 12885441)
- Cycloheximide inhibits the reaction [the compound results in increased expression of PARP1 protein] (PMID 15147502)
- Dizocilpine Maleate inhibits the reaction [the compound results in increased expression of PARP1 protein] (PMID 15147502)
- Dizocilpine Maleate inhibits the reaction [the compound results in decreased activity of SOD2 protein] (PMID 12885441)
- Dizocilpine Maleate inhibits the reaction [the compound affects the activity of XDH protein] (PMID 12885441)

Effects on cell and tissue processes:
- the compound affects histamine metabolic process, in Cerebellum (PMID 33404927)
- [the compound affects histamine metabolic process] which results in increased abundance of Histamine, in Cerebellum (PMID 33404927)
- [the compound affects histamine metabolic process] which results in increased abundance of Histamine, in Cerebellum, Extracellular Space (PMID 33404927)
- the compound affects memory (PMID 36346500)
- Eucalyptol inhibits the reaction [the compound affects memory] (PMID 36346500)
- [Ibuprofen co-treated with Eucalyptol] inhibits the reaction [the compound affects memory] (PMID 36346500)
- Ibuprofen inhibits the reaction [the compound affects memory] (PMID 36346500)
- the compound results in decreased superoxide dismutase activity (PMID 36346500)
- Eucalyptol inhibits the reaction [the compound results in decreased superoxide dismutase activity] (PMID 36346500)
- [Ibuprofen co-treated with Eucalyptol] inhibits the reaction [the compound results in decreased superoxide dismutase activity] (PMID 36346500)
- Ibuprofen inhibits the reaction [the compound results in decreased superoxide dismutase activity] (PMID 36346500)

Compound: ammonium acetate (MeSH C018824)
